# AT-hook-containing transcription factor
KEGG ortholog K21404
Symbol: AKNA

Functional classification:
* KEGG Orthology (KO) > Brite Hierarchies > Protein families: genetic information processing > Transcription factors
* Transcription factors > Eukaryotic type > Other transcription factors > Others

Genes in model organisms:
* Homo sapiens (human): AKNA
* Mus musculus (house mouse): Akna
* Rattus norvegicus (rat): Akna
* Danio rerio (zebrafish): akna

Cross-references:
* GO: 0000978 0001077

References:
* Siddiqa A et al. Regulation of CD40 and CD40 ligand by the AT-hook transcription factor AKNA. Nature 410:383-7 (2001) doi:10.1038/35066602
